# RbkR regulon

Organism: Methanosarcina mazei Goe1
Source: RegPrecise 3
Regulator type: Transcription factor
Size: 2 genes in 1 operons
Method: comparative genomics reconstruction; positions are relative to the first gene's start codon

Regulated operons:
- rbkR-ribB. Sites: TATCTCATAATTGAGACG at -51 (score 5.7); CATCTCAAAATTAAGGTA at -33 (score 5.3). Genes: rbkR (MM1709): DNA-binding HTH domain in riboflavin kinase / CTP-dependent archaeal riboflavin kinase; ribB (MM1710): 3,4-dihydroxy-2-butanone 4-phosphate synthase.

Biological process: Riboflavin biosynthesis
Effector: Flavin mononucleotide
Regulator family: [Other]
Regulator locus tag: MM1709
Regulog: RbkR - Methanosarcinales
